Reaction: H2O + Benzyloxycarbonyl-Gly-Pro-Leu-Gly <-> Z-Gly-Pro + L-Leucylglycine (SABIO-RK)
MetaNetX Reaction: MNXR132417

Bacillus thermoproteolyticus: thermolysin (EC 3.4.24.27), npr (P00800). Source: Thermolysin: kinetic study with oligopeptides (PMID 4993757).
  - Benzyloxycarbonyl-Gly-Pro-Leu-Gly + H2O => L-Leucylglycine + Z-Gly-Pro; rate law Michaelis-Menten; pH 7, 40 °C; concentration(Benzyloxycarbonyl-Gly-Pro-Leu-Gly) 0 to 0.025 M, kcat 11.2 s^-1, concentration(unknown compound) 0.0004 mg/ml, Km(Benzyloxycarbonyl-Gly-Pro-Leu-Gly) 0.0128 M